A drug

## Properties
- Component: Diphenhydramine hydrochloride, Diprophylline

## Efficacy
- Antivertigo

## Interactions
- DDI search

This drug is Diphenhydramine hydrochloride and diprophylline.
KEGG drug D04259
Also called: Travelmin (TN)

## Classification
- Therapeutic category of drugs in Japan > 1  Agents affecting nervous system and sensory organs > 13  Agents affecting sensory organs > 133  Vertigo agents > 1339  Others

## Comment
- Therapeutic category: 1339
- Product: D04259<JP>

## Cross-references
- PubChem: 17398037
